17alpha-hydroxypregn-5-ene-3,20-dione (Homo sapiens): relations recorded in HumanCyc
The pairs below are inferred automatically from reactions and complexes. Any citations are for those, not for the pair itself.

17alpha-hydroxypregn-5-ene-3,20-dione is produced from 17alpha-hydroxypregnenolone [PMID 1944309, 2243100, 2770297, 12832414].
17alpha-hydroxypregn-5-ene-3,20-dione is used to produce 17alpha-hydroxyprogesterone [PMID 2243100].